Pathway: coenzyme A biosynthesis
Organism: Rhizobium etli (strain ATCC 51251 / DSM 11541 / JCM 21823 / NBRC 15573 / CFN 42)

Class: Cofactor biosynthesis

Sub-pathway: CoA from (R)-pantothenate
Step 1 of 5: Pantothenate kinase, gene coaA (RHE_CH00040), UniProt Q2KE63, EC 2.7.1.33
  (R)-pantothenate + ATP = (R)-4'-phosphopantothenate + ADP + H(+) [RHEA:16373]
  Location: Cytoplasm
  Evidence for the pathway: by sequence model
Step 4 of 5: Phosphopantetheine adenylyltransferase, gene coaD (RHE_CH02113), UniProt Q2K8D9, EC 2.7.7.3
  (R)-4'-phosphopantetheine + ATP + H(+) = 3'-dephospho-CoA + diphosphate [RHEA:19801]
  Cofactors: Mg(2+)
  Location: Cytoplasm
  Function: Reversibly transfers an adenylyl group from ATP to 4'-phosphopantetheine, yielding dephospho-CoA (dPCoA) and pyrophosphate.
  Evidence for the pathway: by sequence model
Step 5 of 5: Dephospho-CoA kinase, gene coaE (RHE_CH00004), UniProt Q2KE98, EC 2.7.1.24
  3'-dephospho-CoA + ATP = ADP + CoA + H(+) [RHEA:18245]
  Location: Cytoplasm
  Function: Catalyzes the phosphorylation of the 3'-hydroxyl group of dephosphocoenzyme A to form coenzyme A.
  Evidence for the pathway: by sequence model
